Isopentenyl diphosphate biosynthesis via DXP pathway in Thiobacillus denitrificans (strain ATCC 25259 / T1)

Class: Isoprenoid biosynthesis

Sub-pathway: isopentenyl diphosphate from 1-deoxy-D-xylulose 5-phosphate
Step 2 of 6: 2-C-methyl-D-erythritol 4-phosphate cytidylyltransferase, gene ispD (Tbd_1003), UniProt Q3SK38, EC 2.7.7.60
  2-C-methyl-D-erythritol 4-phosphate + CTP + H(+) = 4-CDP-2-C-methyl-D-erythritol + diphosphate [RHEA:13429]
  Evidence for the pathway: by sequence model
Step 3 of 6: 4-diphosphocytidyl-2-C-methyl-D-erythritol kinase, gene ispE (Tbd_0386), UniProt Q3SLR6, EC 2.7.1.148
  4-CDP-2-C-methyl-D-erythritol + ATP = 4-CDP-2-C-methyl-D-erythritol 2-phosphate + ADP + H(+) [RHEA:18437]
  Function: Catalyzes the phosphorylation of the position 2 hydroxy group of 4-diphosphocytidyl-2C-methyl-D-erythritol.
  Evidence for the pathway: by sequence model
Step 4 of 6: 2-C-methyl-D-erythritol 2,4-cyclodiphosphate synthase, gene ispF (Tbd_1004), UniProt Q3SK37, EC 4.6.1.12
  4-CDP-2-C-methyl-D-erythritol 2-phosphate = 2-C-methyl-D-erythritol 2,4-cyclic diphosphate + CMP [RHEA:23864]
  Cofactors: a divalent metal cation
  Evidence for the pathway: by sequence model
